# D-Fructose
Organism: Homo sapiens

Receptors in cell-cell communication lists:
1. SLC2A2 (Solute carrier family 2, facilitated glucose transporter member 2): listed by MEBOCOST; metabolite transporter
2. SLC2A5 (Solute carrier family 2, facilitated glucose transporter member 5): listed by MEBOCOST; metabolite transporter
3. SLC2A7 (Solute carrier family 2, facilitated glucose transporter member 7): listed by MEBOCOST; metabolite transporter
4. SLC2A8 (Solute carrier family 2, facilitated glucose transporter member 8): listed by MEBOCOST; metabolite transporter